Pathway figure: Proposed model for the role of Mph1, Esc2, and Sgs1 in processing recombination intermediates and mediating checkpoint signaling
Paper: Esc2 and Sgs1 Act in Functionally Distinct Branches of the Homologous Recombination Repair Pathway in Saccharomyces cerevisiae. Hocine W. Mankouri, et al. Mol Biol Cell. 2009 Mar 15;20(6):1683-1694. PMC2655263, F6
Automatic matches of the figure's words to Homo sapiens gene names (unchecked): RAD51

Caption: Proposed model for the role of Mph1, Esc2, and Sgs1 in processing recombination intermediates and mediating checkpoint signaling. MMS-induced DNA lesions cause discontinuous DNA synthesis, leading to the accumulation of postreplicative ssDNA gaps. These ssDNA gaps become coated with RPA, which directly activates the DNA damage checkpoint. ssDNA gaps can be repaired by Rad51-dependent homologous recombination repair (HRR) or by other redundant repair pathways (e.g., translesion synthesis). Esc2 and Sgs1 act downstream of Rad51 to process distinct HRR intermediates (denoted as 1 and 2, respectively) and communicate with the checkpoint machinery. Mph1 may act at an intermediate step, downstream of Rad51, to control the overall balance between the putative Esc2- and Sgs1-dependent processes. The Esc2 arm of the pathway (left) is entirely Mph1-dependent, whereas the Sgs1 pathway (right) is largely independent of Mph1, although a fraction of Sgs1 substrates are Mph1-dependent. In the absence of both Esc2 and Sgs1, checkpoint activation is impaired after DNA damage, and cells attempt to traverse mitosis with unprocessed HRR intermediates, leading to an aberrant mitosis. Mutation of RAD51 abolishes HRR of MMS-induced DNA lesions and leads to the accumulation of unrepaired RPA-coated ssDNA gaps. These cause prolonged activation of the DNA damage checkpoint, leading to a checkpoint-mediated arrest.
